MNXR179640: TRANS-CINNAMATE-2-MONOOXYGENASE-RXN

Reaction: trans-2-coumarate (MNXM1364408) + NADP(+) (MNXM5) = (E)-cinnamate (MNXM1371727) + O2 (MNXM735438) + NADPH (MNXM738702)
Not balanced or not checked.
Compounds:
- trans-2-coumarate (MNXM1364408; chebi:12875), C9H7O3, charge -1, SMILES O=C([O-])/C=C/C1=C(O)C=CC=C1
- NADP(+) (MNXM5; chebi:58349), C21H25N7O17P3, charge -3, SMILES NC(=O)C1=CC=C[N+]([C@@H]2O[C@H](COP(=O)([O-])OP(=O)([O-])OC[C@H]3O[C@@H](N4C=NC5=C4N=CN=C5N)[C@H](OP(=O)([O-])[O-])[C@@H]3O)[C@@H](O)[C@H]2O)=C1
- (E)-cinnamate (MNXM1371727; chebi:15669), C9H7O2, charge -1, SMILES O=C([O-])/C=C/C1=CC=CC=C1
- O2 (MNXM735438; chebi:15379), O2, charge 0, SMILES O=O
- NADPH (MNXM738702; chebi:57783), C21H26N7O17P3, charge -4, SMILES NC(=O)C1=CN([C@@H]2O[C@H](COP(=O)([O-])OP(=O)([O-])OC[C@H]3O[C@@H](N4C=NC5=C4N=CN=C5N)[C@H](OP(=O)([O-])[O-])[C@@H]3O)[C@@H](O)[C@H]2O)C=CC1

The same reaction in each source database:
- ModelSEED rxn31092 (TRANS-CINNAMATE-2-MONOOXYGENASE-RXN; reac_1356): NADPH + O2 + (E)-Cinnamate = NADP + trans-2-Hydroxycinnamate
